Organism: Homo sapiens

Regulation collected from pathway and interaction resources:
- CSNK2A1 (Casein kinase II subunit alpha) acts on [this gene product] [HPRD, PhosphoPoint, PhosphoSite, iPTMnet; PMID 9074495]
- CSNK2A2 (Casein kinase II subunit alpha') acts on [this gene product] [HPRD, PhosphoPoint, PhosphoSite, iPTMnet; PMID 9074495]
- ESR1 (Estrogen receptor) regulates transcription of [this gene product] [HTRIdb; PMID 18414489]
- Phosphorylation at Thr18 by CSNK2A1 [HPRD, KEA; PMID 9074495]; CSNK2A2 [HPRD, KEA; PMID 9074495]
- Phosphorylation at Ser24 by CSNK2A1 [HPRD, KEA, PhosphoSite; PMID 9074495]; CSNK2A2 [HPRD, KEA, PhosphoSite; PMID 9074495]
- Binding partners, no direction known: CHTOP [HINT, HuRI, IntAct; PMID 33961781, 25416956, 30021884]; COPS6 [HPRD, SPIKE; PMID 16169070]; CTDP1 [HPRD, SPIKE; PMID 15670829]; HSPA8 [HPRD, SPIKE; PMID 16169070]; IGSF21 [HPRD, SPIKE; PMID 16169070, 17145710]; MED31 [HPRD, SPIKE; PMID 16169070]; SETDB1 [HPRD, SPIKE; PMID 16169070]; SH3GL2 [HPRD, SPIKE; PMID 16169070, 16713569]; TASOR2 [HINT, HuRI, IntAct; PMID 33961781, 21516116, 32296183]; TLE1 [HPRD, SPIKE; PMID 16169070]; TP53 [HPRD, SPIKE; PMID 16169070, 16713569]; UNC119 [HPRD, SPIKE; PMID 16169070]

Intercellular roles and location: intracellular

Target: ERH
Identifier: P84090
Protein name: Enhancer of rudimentary homolog